1-monolysocardiolipin

SwissLipids class SLM:000508822.
Parent class: Monolysocardiolipins; Glycerophosphoglycerophosphoglycerols
Formula: C12H17O16P2R3
SMILES: OC[C@H](COP([O-])(=O)OCC(O)COP([O-])(=O)OC[C@@H](COC([*])=O)OC([*])=O)OC([*])=O
ChEBI: CHEBI:65092
Lipid structures in the class: 1